Pathway figure: Apoptosis: Tumor Necrosis Factor (TNF)-Related Apoptosis-Inducing Ligand (TRAIL) initiates cell death through two mechanisms: direct caspase activation or indirect activation via the release of apoptogenic factors from mitochondria
Paper: Exosomes derived stem cells as a modern therapeutic approach for skin rejuvenation and hair regrowth. Fatemeh Norouzi, et al. Regen Ther. 2024 Jun;26(NA). PMC11617408, F5
Text mining of the figure suggests these Homo sapiens genes: TNF, FAS, TRADD, FADD, TRAF2

Caption: Apoptosis: Tumor Necrosis Factor (TNF)-Related Apoptosis-Inducing Ligand (TRAIL) initiates cell death through two mechanisms: direct caspase activation or indirect activation via the release of apoptogenic factors from mitochondria. TRAIL-induced apoptosis is mediated by the TRAIL receptors, DR4 and DR5. These receptors recruit adaptor proteins such as Fas-Associated protein with Death Domain (FADD) and apical procaspases like procaspase-8 through death domain (DD) interaction. Together, these components form the Death Inducing Signaling Complex (DISC), which triggers the activation and release of apical caspases. The activated apical caspases then initiate two main pathways of cell death. In the extrinsic pathway, caspase-8 directly activates effector caspase-3, leading to apoptosis. Alternatively, the death receptor pathway (FAS) can activate the intrinsic pathway involving mitochondria. In this pathway, changes in the mitochondrial membranes cause the release of apoptogenic factors such as cytochrome c. Once in the cytosol, cytochrome c binds to the caspase-activating protein Apaf1, which then binds to procaspase-9, forming the apoptosome and inducing the processing and activation of caspase-9. This activated caspase-9 can then cooperate with caspase-8 in the processing and activation of caspase-3, ultimately resulting in cell death
